Relations of Homo sapiens SLC2A14 in Recon X, through Pathway Commons
These relations were computed from reaction records, so a cited paper may support only one of the underlying steps.

SLC2A14 catalyses a step that follows the step catalysed by AMY1A [PMID 385176, 890964, 1701966, 2182619, 2656669, 3103217 and 26 more]; AMY1B [PMID 385176, 890964, 1701966, 2182619, 2656669, 3103217 and 26 more]; AMY1C [PMID 385176, 890964, 1701966, 2182619, 2656669, 3103217 and 26 more]; AMY2A [PMID 385176, 890964, 1701966, 2182619, 2656669, 3103217 and 26 more]; AMY2B [PMID 385176, 890964, 1701966, 2182619, 2656669, 3103217 and 26 more]; FASN [PMID 1701966, 2182619, 2656669, 3103217, 3109378, 3170580 and 24 more]; GANC [PMID 1701966, 2182619, 2656669, 3103217, 3170580, 3399500 and 25 more]; GBA1 [PMID 1701966, 2182619, 2656669, 3103217, 3170580, 3399500 and 24 more]; LCT [PMID 1701966, 1756912, 1918382, 2182619, 2656669, 3103217 and 53 more]; LYZL1 [PMID 385176, 890964, 1701966, 2182619, 2656669, 3103217 and 26 more]; MGAM [PMID 1560017, 1701966, 1756912, 1918382, 2182619, 2656669 and 50 more]; PGGHG [PMID 1701966, 2182619, 2656669, 3103217, 3170580, 3399500 and 23 more]; PYGB [PMID 1701966, 2182619, 2656669, 3103217, 3170580, 3346228 and 24 more]; PYGL [PMID 1701966, 2182619, 2656669, 3103217, 3170580, 3346228 and 24 more]; PYGM [PMID 1701966, 2182619, 2656669, 3103217, 3170580, 3346228 and 24 more]; SI [PMID 807575, 1560017, 1701966, 1756912, 1918382, 2182619 and 55 more]; SLC2A1 [PMID 1701966, 2182619, 2656669, 3103217, 3170580, 3399500 and 24 more]; SLC3A1 [PMID 1701966, 2182619, 2656669, 3103217, 3170580, 3399500 and 23 more]; SLC3A2 [PMID 1701966, 2182619, 2656669, 3103217, 3170580, 3399500 and 23 more]; SLC5A1 [PMID 1701966, 2182619, 2656669, 3103217, 3170580, 3399500 and 25 more]; SLC5A10 [PMID 1372904, 1415574, 1701966, 2182619, 2656669, 3103217 and 32 more]; SLC5A12 [PMID 1372904, 1415574, 1701966, 2182619, 2656669, 3103217 and 32 more]; SLC5A2 [PMID 1372904, 1415574, 1701966, 2182619, 2656669, 3103217 and 32 more]; SLC5A3 [PMID 1372904, 1415574, 1701966, 2182619, 2656669, 3103217 and 32 more]; SLC5A9 [PMID 1372904, 1415574, 1701966, 2182619, 2656669, 3103217 and 32 more].
SLC2A14 catalyses a step that follows the step catalysed by SLC7A9 [PMID 1701966, 2182619, 2656669, 3103217, 3170580, 3399500 and 23 more]; TREH [PMID 1697585, 1701966, 1756912, 1918382, 2182619, 2656669 and 53 more].
SLC2A14 catalyses a step that precedes the step catalysed by ACO1 [PMID 1701966, 2182619, 2656669, 3103217, 3170580, 3399500 and 27 more]; ACO2 [PMID 1701966, 2182619, 2656669, 3103217, 3170580, 3399500 and 27 more]; ACSL1 [PMID 1701966, 2182619, 2656669, 3103217, 3170580, 3399500 and 27 more]; ACSL3 [PMID 1701966, 2182619, 2656669, 3103217, 3170580, 3399500 and 27 more]; ACSL4 [PMID 1701966, 2182619, 2656669, 3103217, 3170580, 3399500 and 27 more]; ACSL5 [PMID 1701966, 2182619, 2656669, 3103217, 3170580, 3399500 and 27 more]; AKR1A1 [PMID 1701966, 2182619, 2656669, 3103217, 3170580, 3399500 and 25 more]; AKR1B1 [PMID 1420136, 1701966, 1756912, 1918382, 2112546, 2182619 and 54 more]; AKR7A2 [PMID 1701966, 2182619, 2656669, 3103217, 3170580, 3399500 and 25 more]; AMY1A [PMID 385176, 890964, 1701966, 2182619, 2656669, 3103217 and 26 more]; AMY1B [PMID 385176, 890964, 1701966, 2182619, 2656669, 3103217 and 26 more]; AMY1C [PMID 385176, 890964, 1701966, 2182619, 2656669, 3103217 and 26 more]; AMY2A [PMID 385176, 890964, 1701966, 2182619, 2656669, 3103217 and 26 more]; AMY2B [PMID 385176, 890964, 1701966, 2182619, 2656669, 3103217 and 26 more]; FASN [PMID 1701966, 2182619, 2656669, 3103217, 3109378, 3170580 and 24 more]; HK1 [PMID 1701966, 1756912, 1871135, 1918382, 2182619, 2656669 and 56 more]; HK2 [PMID 1701966, 1756912, 1871135, 1918382, 2182619, 2656669 and 54 more]; HK3 [PMID 1701966, 1756912, 1871135, 1918382, 2182619, 2656669 and 54 more]; HKDC1 [PMID 1701966, 1756912, 1871135, 1918382, 2182619, 2656669 and 54 more]; LYZL1 [PMID 385176, 890964, 1701966, 2182619, 2656669, 3103217 and 26 more]; SLC27A2 [PMID 1701966, 2182619, 2656669, 3103217, 3170580, 3399500 and 27 more]; SLC2A1 [PMID 1701966, 1756912, 1918382, 2182619, 2656669, 3103217 and 48 more]; SLC5A1 [PMID 1701966, 2182619, 2656669, 3103217, 3170580, 3399500 and 25 more]; SLC5A10 [PMID 1372904, 1415574, 1701966, 2182619, 2656669, 3103217 and 32 more]; SLC5A12 [PMID 1372904, 1415574, 1701966, 2182619, 2656669, 3103217 and 32 more].
SLC2A14 catalyses a step that precedes the step catalysed by SLC5A2 [PMID 1372904, 1415574, 1701966, 2182619, 2656669, 3103217 and 32 more]; SLC5A3 [PMID 1372904, 1415574, 1701966, 2182619, 2656669, 3103217 and 32 more]; SLC5A9 [PMID 1372904, 1415574, 1701966, 2182619, 2656669, 3103217 and 32 more].
SLC2A14 controls transport of the chemical D-glucopyranose [PMID 1701966, 2182619, 2656669, 3103217, 3170580, 3399500 and 23 more].